gmnn (ZFIN:ZDB-GENE-030429-30)
GO-CAM causal activity model. Organism: Danio rerio.

Annotated activities:
- gmnn acts causally upstream of or within determination of heart left/right asymmetry [mutant phenotype: PMID 21539812]
- gmnn acts causally upstream of or within determination of liver left/right asymmetry [mutant phenotype: PMID 21539812]
- gmnn acts causally upstream of or within Kupffer's vesicle development [mutant phenotype: PMID 21539812]
- gmnn acts causally upstream of or within determination of pancreatic left/right asymmetry [mutant phenotype: PMID 21539812]
- gmnn acts causally upstream of or within cilium assembly [mutant phenotype: PMID 21539812]
- gmnn has protein binding [physical interaction: PMID 19307597]